Pathway figure: Basic regulation mechanisms required in the process of a cell utilizing glucose and glycogen
Paper: Identification of key regulators in glycogen utilization in E. coli based on the simulations from a hybrid functional Petri net model. Zhongyuan Tian, et al. BMC Syst Biol. 2013;7(Suppl 6):S1-S1. PMC4029488, F1
Text mining of the figure suggests these Homo sapiens genes: CRP, POLE, HP, PTS, HPR

Caption: Basic regulation mechanisms required in the process of a cell utilizing glucose and glycogen. A molecular interaction map [] of basic regulators that control glucose and glycogen utilization. B hierarchical map of A. Edge labels are shared in A and B. Px marked edges (x means number, e.g. P1) denote regulations only belong to HPr phosphorylation regulatory pathway; Lx marked regulations (e.g. L1) are only belong to HPr localization regulatory pathway; Gx marked regulations (e.g. G1.1) are only of gene expression regulatory pathway; and Sx marked regulations (e.g. S3) are of shared regulatory pathway, which is shared by aforementioned 3 pathways.
